N-(1-cyclohexylpiperidin-4-yl)-2-(4-isopropyl-1,4-diazepan-1-yl)-6-methoxy-7-(3-(piperidin-1-yl)propoxy)quinazolin-4-amine
Homo sapiens, Comparative Toxicogenomics Database, MeSH C562047

N-(1-cyclohexylpiperidin-4-yl)-2-(4-isopropyl-1,4-diazepan-1-yl)-6-methoxy-7-(3-(piperidin-1-yl)propoxy)quinazolin-4-amine results in increased expression of mRNA:
- BAX, MDM4, TP53, TP73 (PMID 32889036)

Effects on cell and tissue processes:
- N-(1-cyclohexylpiperidin-4-yl)-2-(4-isopropyl-1,4-diazepan-1-yl)-6-methoxy-7-(3-(piperidin-1-yl)propoxy)quinazolin-4-amine results in decreased cell population proliferation, in Blood, Tumor Cells, Cultured (PMID 24532712)
- N-(1-cyclohexylpiperidin-4-yl)-2-(4-isopropyl-1,4-diazepan-1-yl)-6-methoxy-7-(3-(piperidin-1-yl)propoxy)quinazolin-4-amine results in decreased histone H3-K9 dimethylation, in Breast, Cell Line, Tumor (PMID 21780790)
- N-(1-cyclohexylpiperidin-4-yl)-2-(4-isopropyl-1,4-diazepan-1-yl)-6-methoxy-7-(3-(piperidin-1-yl)propoxy)quinazolin-4-amine results in increased negative regulation of cell population proliferation, in Jurkat Cells (PMID 32889036)
- N-(1-cyclohexylpiperidin-4-yl)-2-(4-isopropyl-1,4-diazepan-1-yl)-6-methoxy-7-(3-(piperidin-1-yl)propoxy)quinazolin-4-amine results in increased positive regulation of apoptotic process, in Jurkat Cells (PMID 32889036)
